Caption: Heme metabolic pathway. Heme oxygenase (HO) catabolizes free heme into biliverdin (BV), carbon monoxide (CO) and Fe2+. Biliverdin (BV) is transformed into bilirubin (BR) by biliverdin reductase (BVR) enzyme. Fe2+ can be bound by the iron storage protein ferritin. The heme molecule provides a multitude of crucial biological functions in the form of various apo-heme proteins like hemoglobin, nitric oxide synthase, and cytochromes. HO-1-derived metabolite CO could exert anti-inflammatory, anti-proliferation, anti-apoptosis and vasodilation effects in immune system. Similarly, BR could play a key role in anti-inflammation, anti-proliferation, anti-apoptosis, anti-oxidation and free radical scavenger. Additionally, iron-induced ferritin could play a cytoprotective, anti-oxidative and iron storage effect. Notably, HO-1 and serum BR/BV can be used as biomarker for autoimmune diseases. While, the potential of serum ferritin as a biomarker in systemic lupus erythematosus (SLE) or rheumatoid arthritis (RA) diagnosis process needs further verification. Serum ferritin levels are positively correlated with disease activity index in SLE and RA patients. In addition, the serum levels in patients with SLE and RA are lower than healthy controls and were inversely correlated with disease severity. In inflammatory bowel disease (IBD) and experimental autoimmune encephalomyelitis (EAE) diseases, the level of HO-1 in lesions rises along the disease course, and the induction of HO-1 could improve diseases severity.
Paper: Heme Catabolic Pathway in Inflammation and Immune Disorders. Bing Wu, et al. Front Pharmacol. 2019;10:825. PMC6667928, F1
Pathway figure: Heme metabolic pathway
